Distribution of a Persistent Sodium Current Across theVentricular Wall in Guinea Pigs (CellML model, repository ModelEngineering/ExplorerSB)

Publication: PMID 11073887

This model has been curated and unit-checked and is known to run in COR and PCEnv. This variant is parameterised for the cardiac EPICARDIAL CELL.
ABSTRACT: A tetrodotoxin-sensitive persistent sodium current, IpNa, was found in guinea pig ventricular myocytes bywhole-cell patch clamping. This current was characterized in cells derived from the basal left ventricular subendocardium,midmyocardium, and subepicardium. Midmyocardial cells show a statistically significant (P,0.05) smaller IpNathan subendocardial and subepicardial myocytes. There was no significant difference in IpNa current density betweensubepicardial and subendocardial cells. Computer modeling studies support a role of this current in the dispersion ofaction potential duration across the ventricular wall."
The original paper reference is cited below:
Distribution of a persistent sodium current across the ventricular wall in guinea pigs, Bernhard F.A.S. Sakmann, Anthony J. Spindler, Simon M. Bryant, Klaus W. Linz and Denis Noble, 2000, Circulation Research, 87, (10), 910-914. PubMed ID: 11073887

Component membrane
  values: V = -89.1374 millivolt, R = 8314.47 joule per kilomole kelvin, T = 310 kelvin, F = 96485.3 coulomb per mole, Cm = 0.000121 microF, stim_start = 0.1 second, stim_end = 9 second, stim_period = 1 second, stim_duration = 0.003 second, stim_amplitude = -2 nanoA
  i_Stim = {stim_amplitude if time >= stim_start and time <= stim_end and time - stim_start - floor((time - stim_start) / stim_period) * stim_period <= stim_duration; otherwise 0}
  d(V)/dtime = (-1) / Cm * (i_Stim + i_K1 + i_to + i_Kr + i_Ks + i_NaK + i_Na + i_b_Na + i_p_Na + i_Ca_L_Na_cyt + i_Ca_L_Na_ds + i_NaCa_cyt + i_NaCa_ds + i_Ca_L_Ca_cyt + i_Ca_L_Ca_ds + i_Ca_L_K_cyt + i_Ca_L_K_ds + i_b_Ca)
Component reversal_potentials
  values: P_kna = 0.03
  E_Na = R * T / F * ln(Na_o / Na_i)
  E_K = R * T / F * ln(K_o / K_i)
  E_Ks = R * T / F * ln((K_o + P_kna * Na_o) / (K_i + P_kna * Na_i))
  E_Ca = 0.5 * R * T / F * ln(Ca_o / Ca_i)
  E_mh = R * T / F * ln((Na_o + 0.12 * K_o) / (Na_i + 0.12 * K_i))
Component time_independent_potassium_current
  values: K_mk1 = 10 millimolar, g_K1 = 0.2 microS
  i_K1 = g_K1 * K_o / (K_o + K_mk1) * (V - E_K) / (1 + exp((V - E_K - 10) * F * 1.5 / (R * T)))
Component rapid_delayed_rectifier_potassium_current
  g_Kr = Cm * 7.7 * sqrt(K_o / 5.4)
  i_Kr = g_Kr * xr * 1 / (1 + exp((V + 9) / 22.4)) * (V - E_K)
Component rapid_delayed_rectifier_potassium_current_xr_gate
  values: xr = 1.98e-05
  xr_inf = 1 / (1 + exp((-(V + 21.5)) / 7.5))
  tau_xr = 0.001 / (0.00138 * (V + 14.2) / (1 - exp((-0.123) * (V + 14.2))) + 0.00061 * (V + 38.9) / (exp(0.145 * (V + 38.9)) - 1))
  d(xr)/dtime = (xr_inf - xr) / tau_xr
Component slow_delayed_rectifier_potassium_current
  g_Ks = Cm * 26.6
  i_Ks = g_Ks * xs^2 * (V - E_Ks)
Component slow_delayed_rectifier_potassium_current_xs_gate
  values: xs = 0.0381477
  xs_inf = 1 / (1 + exp((-(V - 1.5)) / 16.7))
  tau_xs = 0.001 / (7.19e-05 * (V + 30) / (1 - exp((-0.148) * (V + 30))) + 0.000131 * (V + 30) / (exp(0.0687 * (V + 30)) - 1))
  d(xs)/dtime = (xs_inf - xs) / tau_xs
Component fast_sodium_current
  values: nachanneldensity = 1075 per microF, gnachannel = 20 microS
  g_Na = nachanneldensity * Cm * gnachannel * (1.26 / (1 + proton / (1000 * 2.5119e-06)) + 0.34) / 1.58
  i_Na = g_Na * m^3 * h * (V - E_mh)
Component fast_sodium_current_m_gate
  values: m = 0.0026891, delta_m = 1e-05 millivolt
  E0_m = V + 41
  alpha_m = {2000 if abs(E0_m) < delta_m; otherwise 200 * E0_m / (1 - exp((-0.1) * E0_m))}
  beta_m = 8000 * exp((-0.056) * (V + 66))
  d(m)/dtime = alpha_m * (1 - m) - beta_m * m
Component fast_sodium_current_h_gate
  values: h = 0.987311, proton = 3.98e-05
  shifth = 32.7 / (1 + proton / 1000 / 2.5119e-06) - 32.18
  alpha_h = 20 * exp((-0.125) * (V + 75 - shifth))
  beta_h = 2000 / (1 + 320 * exp((-0.1) * (V + 75 - shifth)))
  d(h)/dtime = alpha_h * (1 - h) - beta_h * h
Component persistent_sodium_current
  values: g_pna = 0.005 microS
  i_p_Na = Cm * 1000000 * g_pna * (V - 51.5397) / (1 + exp((-(V + 58.0111)) / 7.0332)) / 1000
Component sodium_background_current
  values: g_bna = 0.0006 microS
  i_b_Na = g_bna * (V - E_Na)
Component L_type_Ca_channel
  values: P_Ca_L = 0.11 nanoA per millimolar, P_CaK = 0.002, P_CaNa = 0.01, Km_f2 = 100000 millimolar, Km_f2ds = 0.001 millimolar, R_decay = 20 per second, FrICa = 1
  i_Ca_L_Ca_cyt = (1 - FrICa) * 4 * P_Ca_L * d * f * f2 * (V - 50) * F / (R * T) / (1 - exp((-(V - 50)) * F * 2 / (R * T))) * (Ca_i * exp(100 * F / (R * T)) - Ca_o * exp((-(V - 50)) * F * 2 / (R * T)))
  i_Ca_L_K_cyt = (1 - FrICa) * P_CaK * P_Ca_L * d * f * f2 * (V - 50) * F / (R * T) / (1 - exp((-(V - 50)) * F / (R * T))) * (K_i * exp(50 * F / (R * T)) - K_o * exp((-(V - 50)) * F / (R * T)))
  i_Ca_L_Na_cyt = (1 - FrICa) * P_CaNa * P_Ca_L * d * f * f2 * (V - 50) * F / (R * T) / (1 - exp((-(V - 50)) * F / (R * T))) * (Na_i * exp(50 * F / (R * T)) - Na_o * exp((-(V - 50)) * F / (R * T)))
  i_Ca_L_Ca_ds = FrICa * 4 * P_Ca_L * d * f * f2ds * (V - 50) * F / (R * T) / (1 - exp((-(V - 50)) * F * 2 / (R * T))) * (Ca_i * exp(100 * F / (R * T)) - Ca_o * exp((-(V - 50)) * F * 2 / (R * T)))
  i_Ca_L_K_ds = FrICa * P_CaK * P_Ca_L * d * f * f2ds * (V - 50) * F / (R * T) / (1 - exp((-(V - 50)) * F / (R * T))) * (K_i * exp(50 * F / (R * T)) - K_o * exp((-(V - 50)) * F / (R * T)))
  i_Ca_L_Na_ds = FrICa * P_CaNa * P_Ca_L * d * f * f2ds * (V - 50) * F / (R * T) / (1 - exp((-(V - 50)) * F / (R * T))) * (Na_i * exp(50 * F / (R * T)) - Na_o * exp((-(V - 50)) * F / (R * T)))
  i_Ca_L = i_Ca_L_Ca_cyt + i_Ca_L_K_cyt + i_Ca_L_Na_cyt + i_Ca_L_Ca_ds + i_Ca_L_K_ds + i_Ca_L_Na_ds
Component L_type_Ca_channel_d_gate
  values: d = 0.000144, speed_d = 3
  E0_d = V + 24 - 5
  alpha_d = {120 if abs(E0_d) < 0.0001; otherwise 30 * E0_d / (1 - exp((-E0_d) / 7.2))}
  beta_d = {120 if abs(E0_d) < 0.0001; otherwise 12 * E0_d / (exp(E0_d / (2.5 * 7.2)) - 1)}
  d(d)/dtime = speed_d * (alpha_d * (1 - d) - beta_d * d)
Component L_type_Ca_channel_f_gate
  values: f = 0.999999, speed_f = 0.3, delta_f = 0.0001 millivolt
  E0_f = V + 34
  alpha_f = {25 if abs(E0_f) < delta_f; otherwise 6.25 * E0_f / (exp(E0_f / 5.1) - 1)}
  beta_f = 12 / (1 + exp((-1) * (V + 34) / 5.1))
  d(f)/dtime = speed_f * (alpha_f * (1 - f) - beta_f * f)
Component L_type_Ca_channel_f2_gate
  values: f2 = 0.254433
  d(f2)/dtime = 1 - 1 * (Ca_i / (Km_f2 + Ca_i) + f2)
Component L_type_Ca_channel_f2ds_gate
  values: f2ds = 0.929219
  d(f2ds)/dtime = R_decay * (1 - (Ca_ds / (Km_f2ds + Ca_ds) + f2ds))
Component calcium_background_current
  values: g_bca = 0.00025 microS
  i_b_Ca = g_bca * (V - E_Ca)
Component transient_outward_current
  values: g_to = 0.005 microS, g_tos = 0
  i_to = g_to * (g_tos + s * (1 - g_tos)) * r * (V - E_K)
Component transient_outward_current_s_gate
  values: s = 0.735236
  alpha_s = 0.033 * exp((-V) / 17)
  beta_s = 33 / (1 + exp((-0.125) * (V + 10)))
  d(s)/dtime = alpha_s * (1 - s) - beta_s * s
Component transient_outward_current_r_gate
  values: r = 0
  d(r)/dtime = 333 * (1 / (1 + exp((-(V + 4)) / 5)) - r)
Component sodium_potassium_pump
  values: i_NaK_max = 0.7 nanoA, K_mK = 1 millimolar, K_mNa = 40 millimolar
  i_NaK = i_NaK_max * K_o / (K_mK + K_o) * Na_i / (K_mNa + Na_i)
Component sodium_calcium_exchanger
  values: k_NaCa = 0.00012 nanoA, n_NaCa = 3, d_NaCa = 0, gamma = 0.5, FRiNaCa = 0.001
  i_NaCa_cyt = (1 - FRiNaCa) * k_NaCa * (exp(gamma * (n_NaCa - 2) * V * F / (R * T)) * Na_i^n_NaCa * Ca_o - exp((gamma - 1) * (n_NaCa - 2) * V * F / (R * T)) * Na_o^n_NaCa * Ca_i) / ((1 + d_NaCa * (Ca_i * Na_o^n_NaCa + Ca_o * Na_i^n_NaCa)) * (1 + Ca_i / 0.0069))
  i_NaCa_ds = FRiNaCa * k_NaCa * (exp(gamma * (n_NaCa - 2) * V * F / (R * T)) * Na_i^n_NaCa * Ca_o - exp((gamma - 1) * (n_NaCa - 2) * V * F / (R * T)) * Na_o^n_NaCa * Ca_ds) / ((1 + d_NaCa * (Ca_ds * Na_o^n_NaCa + Ca_o * Na_i^n_NaCa)) * (1 + Ca_ds / 0.0069))
  i_NaCa = i_NaCa_cyt + i_NaCa_ds
Component sarcoplasmic_reticulum_calcium_pump
  values: K_cyca = 0.0003 millimolar, K_xcs = 0.4, K_srca = 0.5 millimolar, alpha_up = 0.4 millimolar per second, beta_up = 0.03 millimolar per second
  K_1 = K_cyca * K_xcs / K_srca
  K_2 = Ca_i + Ca_up * K_1 + K_cyca * K_xcs + K_cyca
  i_up = Ca_i / K_2 * alpha_up - Ca_up * K_1 / K_2 * beta_up
Component calcium_translocation
  i_trans = 50 * (Ca_up - Ca_rel)
Component calcium_release
  values: K_leak_rate = 0.05 per second, K_m_rel = 250 per second, K_m_Ca_cyt = 0.0005 millimolar, K_m_Ca_ds = 0.01 millimolar, ActFrac = 0.0101647, ProdFrac = 0.958446
  VoltDep = exp(0.08 * (V - 40))
  CaiReg = Ca_i / (Ca_i + K_m_Ca_cyt)
  CadsReg = Ca_ds / (Ca_ds + K_m_Ca_ds)
  RegBindSite = CaiReg + (1 - CaiReg) * CadsReg
  ActRate = 0 * VoltDep + 500 * RegBindSite^2
  InactRate = 60 + 500 * RegBindSite^2
  SpeedRel = {5 if V < -50; otherwise 1}
  PrecFrac = 1 - ActFrac - ProdFrac
  d(ActFrac)/dtime = PrecFrac * SpeedRel * ActRate - ActFrac * SpeedRel * InactRate
  d(ProdFrac)/dtime = ActFrac * SpeedRel * InactRate - SpeedRel * 1 * ProdFrac
  i_rel = ((ActFrac / (ActFrac + 0.25))^2 * K_m_rel + K_leak_rate) * Ca_rel
Component extracellular_sodium_concentration
  values: Na_o = 140 millimolar
Component intracellular_sodium_concentration
  values: Na_i = 5.66337 millimolar
  d(Na_i)/dtime = (-1) / (1 * V_i * F) * (i_Na + i_p_Na + i_b_Na + 3 * i_NaK + 3 * i_NaCa_cyt + i_Ca_L_Na_cyt + i_Ca_L_Na_ds)
Component extracellular_calcium_concentration
  values: Ca_o = 2 millimolar
Component extracellular_potassium_concentration
  values: K_o = 4 millimolar
Component intracellular_potassium_concentration
  values: K_i = 138.796 millimolar
  d(K_i)/dtime = (-1) / (1 * V_i * F) * (i_K1 + i_Kr + i_Ks + i_Ca_L_K_cyt + i_Ca_L_K_ds + i_to - 2 * i_NaK)
Component intracellular_calcium_concentration
  values: Ca_i = 5.44e-05 millimolar, Ca_ds = 0.0018991 millimolar, Ca_up = 0.762502 millimolar, Ca_rel = 0.736809 millimolar, Ca_Calmod = 0.0018544 millimolar, Ca_Trop = 0.0012852 millimolar, Calmod = 0.02 millimolar, Trop = 0.05 millimolar, alpha_Calmod = 100000 per millimolar second, beta_Calmod = 50 per second, alpha_Trop = 100000 per millimolar second, beta_Trop = 200 per second, radius = 12 micrometre, length = 74 micrometre, V_ds_ratio = 0.1, V_rel_ratio = 0.1, V_e_ratio = 0.4, V_up_ratio = 0.01, Kdecay = 10 per second
  V_Cell = 3.14159 * (radius / 1000)^2 * length / 1000
  V_i_ratio = 1 - V_e_ratio - V_up_ratio - V_rel_ratio
  V_i = V_Cell * V_i_ratio
  d(Ca_i)/dtime = (-1) / (2 * 1 * V_i * F) * (i_Ca_L_Ca_cyt + i_b_Ca - 2 * i_NaCa_cyt) + Ca_ds * V_ds_ratio * Kdecay + i_rel * V_rel_ratio / V_i_ratio - d(Ca_Calmod)/dtime - d(Ca_Trop)/dtime - i_up
  d(Ca_ds)/dtime = (-1) * i_Ca_L_Ca_ds / (2 * 1 * V_ds_ratio * V_i * F) - Ca_ds * Kdecay
  d(Ca_up)/dtime = V_i_ratio / V_up_ratio * i_up - i_trans
  d(Ca_rel)/dtime = V_up_ratio / V_rel_ratio * i_trans - i_rel
  d(Ca_Calmod)/dtime = alpha_Calmod * Ca_i * (Calmod - Ca_Calmod) - beta_Calmod * Ca_Calmod
  d(Ca_Trop)/dtime = alpha_Trop * Ca_i * (Trop - Ca_Trop) - beta_Trop * Ca_Trop